tetramycolyl-hexaarabinoside--tdm3--tdm4--tre---Mtb (cpd16997) in ModelSEED biochemistry

formula C366H698O41, charge 0, mass 5746.0

BiGG tmha6

Formed in:
- TRHL + trehalose-dimycolate--alpha-mycolate--ketomycolate-tdm3 + trehalose-dimycolate--alpha-mycolate--methoxymycolate-tdm4 <=> 2 H2O + tetramycolyl-hexaarabinoside--tdm3--tdm4--tre---Mtb (rxn13542)
Consumed in:
- tetramycolyl-hexaarabinoside--tdm3--tdm4--tre---Mtb <=> tetra-mycolyl-hexa-arabinose-compounds--all (rxn13548)